Relations of Homo sapiens LAMTOR5 in Comparative Toxicogenomics Database, through Pathway Commons
This database curates links between chemicals and genes. Its gene-to-gene pairs are inferred by rule, often only because both genes are linked to the same chemical, so the cited papers may not show a direct effect.

LAMTOR5 has its expression controlled by FGF2 [PMID 37664457]; INS [PMID 28628672].
LAMTOR5 is affected by 3-isobutyl-1-methyl-7H-xanthine [PMID 28628672]; 4,4'-sulfonyldiphenol [PMID 28628672]; Arsenic Trioxide [PMID 20458559]; FR900359 [PMID 37730182]; N(alpha)-methyl-L-tryptophan [PMID 31054353]; Resveratrol [PMID 23557933]; all-trans-retinoic acid [PMID 33167477]; bisphenol A [PMID 37567409]; bisphenol F [PMID 28628672]; cadmium atom [PMID 23369406, 35301059]; chloropicrin [PMID 26352163]; copper(II) sulfate [PMID 19549813]; dexamethasone [PMID 28628672]; diallyl trisulfide [PMID 11925594]; dicrotophos [PMID 28302478]; indometacin [PMID 28628672]; ivermectin [PMID 32959892]; perfluorononanoic acid [PMID 25812627]; perfluorooctane-1-sulfonic acid [PMID 25812627]; sodium arsenite [PMID 28595984, 29361514, 34032870].